Relations of Homo sapiens CYB5R1 in Recon X, through Pathway Commons
The pairs below are inferred automatically from reactions and complexes. Any citations are for those, not for the pair itself.

CYB5R1 catalyses a step that follows the step catalysed by FASN [PMID 1904693, 4424190, 6432599, 7515853, 7690540, 7718542 and 24 more]; NOS3 [PMID 7515853, 7545544, 7558036, 11125020]; OXSM [PMID 1904693, 4424190, 6432599, 7515853, 7690540, 7718542 and 24 more]; SLC25A15 [PMID 7515853, 11125020, 14598172]; SLC25A2 [PMID 7515853, 11125020, 14598172]; SLC7A5 [PMID 7515853, 11125020, 14770309, 14770310]; SLC7A6 [PMID 7515853, 11125020, 14770309, 14770310]; SUOX [PMID 7515853, 11125020].
CYB5R1 catalyses a step that precedes the step catalysed by FASN [PMID 1904693, 4424190, 6432599, 7515853, 7690540, 7718542 and 24 more]; OXSM [PMID 1904693, 4424190, 6432599, 7515853, 7690540, 7718542 and 24 more]; SLC25A15 [PMID 7515853, 11125020, 14598172]; SLC25A2 [PMID 7515853, 11125020, 14598172]; SLC7A5 [PMID 7515853, 11125020, 14770309, 14770310]; SLC7A6 [PMID 7515853, 11125020, 14770309, 14770310]; SUOX [PMID 7515853, 11125020].
CYB5R1 controls consumption of L-citrulline [PMID 7515853, 11125020]; N(5)-[(Z)-amino(hydroxyimino)methyl]ornithine [PMID 7515853, 11125020]; nitric oxide [PMID 7515853, 11125020].
CYB5R1 controls production of L-citrulline [PMID 7515853, 11125020]; N(5)-[(Z)-amino(hydroxyimino)methyl]ornithine [PMID 7515853, 11125020]; nitric oxide [PMID 7515853, 11125020].